iAPECO1_1312: Cofactor and Prosthetic Group Biosynthesis (part 1 of 2)
Organism: Escherichia coli APEC O1
228 reactions and 180 genes.

1. Acyl-carrier protein synthase (ACPS1), EC 2.7.8.7
   Apoprotein + CoA => Acyl carrier protein + H+ + Adenosine 3',5'-bisphosphate  (cytosol)
   Genes: APECO1_RS19905 or acpS

2. 4-amino-4-deoxychorismate synthase (ADCS), EC 2.6.1.85
   Chorismate + L-Glutamine => 4-amino-4-deoxychorismate + L-Glutamate  (cytosol)
   Genes: APECO1_RS19285 and pabB

3. 4-aminobenzoate synthase (ADCL), EC 4.1.3.38
   4-amino-4-deoxychorismate => 4-Aminobenzoate + H+ + Pyruvate  (cytosol)
   Genes: APECO1_RS05530

4. Dihydropteroate synthase (DHPS2), EC 2.5.1.15
   4-Aminobenzoate + 6-hydroxymethyl-dihydropterin pyrophosphate => Dihydropteroate + Diphosphate  (cytosol)
   Genes: APECO1_RS18335

5. Dihydrofolate synthase (DHFS), EC 6.3.2.12, 6.3.2.17
   ATP + Dihydropteroate + L-Glutamate => ADP + 7,8-Dihydrofolate + H+ + Phosphate  (cytosol)
   Genes: APECO1_RS12860

6. Dihydrofolate reductase (DHFR), EC 1.5.1.3
   7,8-Dihydrofolate + H+ + NADPH <=> NADP+ + 5,6,7,8-Tetrahydrofolate  (cytosol)
   Genes: APECO1_RS08625 or APECO1_1934

7. 1-deoxy-D-xylulose 5-phosphate synthase (DXPS), EC 2.2.1.7
   Glyceraldehyde 3-phosphate + H+ + Pyruvate => CO2 + 1-deoxy-D-xylulose 5-phosphate  (cytosol)
   Genes: APECO1_RS02135

8. 1-deoxy-D-xylulose reductoisomerase (DXPRIi), EC 1.1.1.267
   1-deoxy-D-xylulose 5-phosphate + H+ + NADPH => 2-C-methyl-D-erythritol 4-phosphate + NADP+  (cytosol)
   Genes: APECO1_RS00915

9. 2-C-methyl-D-erythritol 4-phosphate cytidylyltransferase (MEPCT), EC 2.7.7.60
   2-C-methyl-D-erythritol 4-phosphate + CTP + H+ => 4-(cytidine 5'-diphospho)-2-C-methyl-D-erythritol + Diphosphate  (cytosol)
   Genes: APECO1_RS15630

10. 4-(cytidine 5'-diphospho)-2-C-methyl-D-erythritol kinase (CDPMEK), EC 2.7.1.148
   4-(cytidine 5'-diphospho)-2-C-methyl-D-erythritol + ATP => 2-phospho-4-(cytidine 5'-diphospho)-2-C-methyl-D-erythritol + ADP + H+  (cytosol)
   Genes: APECO1_RS06400

11. 2-C-methyl-D-erythritol 2,4-cyclodiphosphate synthase (MECDPS), EC 4.6.1.12
   2-phospho-4-(cytidine 5'-diphospho)-2-C-methyl-D-erythritol => 2-C-methyl-D-erythritol 2,4-cyclodiphosphate + CMP  (cytosol)
   Genes: APECO1_RS15625

12. 2C-methyl-D-erythritol 2,4 cyclodiphosphate dehydratase (MECDPDH5)
   2-C-methyl-D-erythritol 2,4-cyclodiphosphate + 2 Flavodoxin reduced + H+ => 2 Flavodoxin semi oxidized + 1-hydroxy-2-methyl-2-(E)-butenyl 4-diphosphate + H2O  (cytosol)
   Genes: (APECO1_RS16435 and APECO1_RS14275) or (APECO1_RS03335 and APECO1_RS14275)

13. 1-hydroxy-2-methyl-2-(E)-butenyl 4-diphosphate reductase (dmpp) (DMPPS), EC 1.17.1.2
   1-hydroxy-2-methyl-2-(E)-butenyl 4-diphosphate + H+ + NADH => Dimethylallyl diphosphate + H2O + NAD+  (cytosol)
   Genes: APECO1_RS00145

14. Dimethylallyltranstransferase (DMATT), EC 2.5.1.1
   Dimethylallyl diphosphate + Isopentenyl diphosphate => Geranyl diphosphate + Diphosphate  (cytosol)
   Genes: APECO1_RS02140

15. Geranyltranstransferase (GRTT), EC 2.5.1.10
   Geranyl diphosphate + Isopentenyl diphosphate => Farnesyl diphosphate + Diphosphate  (cytosol)
   Genes: APECO1_RS02140

16. Heme O synthase (HEMEOS), EC 2.5.1.-
   Farnesyl diphosphate + H2O + Protoheme => Heme O + Diphosphate  (cytosol)
   Genes: APECO1_RS02175

17. Octaprenyl pyrophosphate synthase (OCTDPS), EC 2.5.1.90
   Farnesyl diphosphate + 5 Isopentenyl diphosphate => All-trans-Octaprenyl diphosphate + 5 Diphosphate  (cytosol)
   Genes: APECO1_RS18385

18. 1,4-dihydroxy-2-naphthoate octaprenyltransferase (DHNAOT4), EC 2.5.1.74
   1,4-Dihydroxy-2-naphthoate + H+ + All-trans-Octaprenyl diphosphate => 2-Demethylmenaquinol 8 + CO2 + Diphosphate  (cytosol)
   Genes: APECO1_RS22415

19. S-adenosylmethione:2-demthylmenaquinole methyltransferase (menaquinone 8) (AMMQLT8), EC 2.1.1.163
   2-Demethylmenaquinol 8 + S-Adenosyl-L-methionine => S-Adenosyl-L-homocysteine + H+ + Menaquinol 8  (cytosol)
   Genes: APECO1_RS21925

20. Hydroxybenzoate octaprenyltransferase (HBZOPT), EC 2.5.1.39
   4-Hydroxybenzoate + All-trans-Octaprenyl diphosphate => 3-Octaprenyl-4-hydroxybenzoate + Diphosphate  (cytosol)
   Genes: APECO1_RS23060

21. Octaprenyl-hydroxybenzoate decarboxylase (OPHBDC), EC 4.1.1.98
   3-Octaprenyl-4-hydroxybenzoate + H+ => 2-Octaprenylphenol + CO2  (cytosol)
   Genes: APECO1_RS21965 and APECO1_RS12840

22. 2-Octaprenylphenol hydroxylase (anaerobic) (OPHHX3)
   2-Octaprenylphenol + 2 ATP + 3 H2O + NAD+ => 2-Octaprenyl-6-hydroxyphenol + 2 ADP + 3 H+ + NADH + 2 Phosphate  (cytosol)

23. 2-octaprenyl-6-hydroxyphenol methylase (OHPHM), EC 2.1.1.222
   2-Octaprenyl-6-hydroxyphenol + S-Adenosyl-L-methionine => 2-Octaprenyl-6-methoxyphenol + S-Adenosyl-L-homocysteine + H+  (cytosol)
   Genes: APECO1_RS12450

24. 2-octaprenyl-6-methoxyphenol hydroxylase (anaerobic) (OMPHHX3)
   2-Octaprenyl-6-methoxyphenol + 2 ATP + 3 H2O + NAD+ => 2-Octaprenyl-6-methoxy-1,4-benzoquinol + 2 ADP + 3 H+ + NADH + 2 Phosphate  (cytosol)

25. 2-Octaprenyl-6-methoxy-benzoquinol methylase (OMBZLM), EC 2.1.1.201
   2-Octaprenyl-6-methoxy-1,4-benzoquinol + S-Adenosyl-L-methionine => 2-Octaprenyl-3-methyl-6-methoxy- 1,4-benzoquinol + S-Adenosyl-L-homocysteine + H+  (cytosol)
   Genes: APECO1_RS21925

26. 2-Octaprenyl-3-methyl-6-methoxy-1,4-benzoquinol hydroxylase (anaerobic) (OMMBLHX3)
   2-Octaprenyl-3-methyl-6-methoxy- 1,4-benzoquinol + 2 ATP + 3 H2O + NAD+ => 2-Octaprenyl-3-methyl-5-hydroxy-6-methoxy-1,4-benzoquinol + 2 ADP + 3 H+ + NADH + 2 Phosphate  (cytosol)

27. 3-Dimethylubiquinonol 3-methyltransferase (DMQMT), EC 2.1.1.64
   2-Octaprenyl-3-methyl-5-hydroxy-6-methoxy-1,4-benzoquinol + S-Adenosyl-L-methionine => S-Adenosyl-L-homocysteine + H+ + Ubiquinol-8  (cytosol)
   Genes: APECO1_RS12450

28. 2-Octaprenyl-3-methyl-6-methoxy-1,4-benzoquinol hydroxylase (OMMBLHX)
   2-Octaprenyl-3-methyl-6-methoxy- 1,4-benzoquinol + 0.5 O2 => 2-Octaprenyl-3-methyl-5-hydroxy-6-methoxy-1,4-benzoquinol  (cytosol)
   Genes: ubiF

29. 2-octaprenyl-6-methoxyphenol hydroxylase (OMPHHX)
   2-Octaprenyl-6-methoxyphenol + 0.5 O2 => 2-Octaprenyl-6-methoxy-1,4-benzoquinol  (cytosol)
   Genes: APECO1_RS16490

30. 2-Octaprenylphenol hydroxylase (OPHHX)
   2-Octaprenylphenol + 0.5 O2 => 2-Octaprenyl-6-hydroxyphenol  (cytosol)
   Genes: ubiB

31. Undecaprenyl diphosphate synthase (UDCPDPS), EC 2.5.1.31
   Farnesyl diphosphate + 8 Isopentenyl diphosphate => 8 Diphosphate + Undecaprenyl diphosphate  (cytosol)
   Genes: APECO1_RS00920

32. Isopentenyl-diphosphate D-isomerase (IPDDI), EC 5.3.3.2
   Isopentenyl diphosphate <=> Dimethylallyl diphosphate  (cytosol)
   Genes: APECO1_RS16405

33. 1-hydroxy-2-methyl-2-(E)-butenyl 4-diphosphate reductase (ipdp) (IPDPS), EC 1.17.1.2
   1-hydroxy-2-methyl-2-(E)-butenyl 4-diphosphate + H+ + NADH => H2O + Isopentenyl diphosphate + NAD+  (cytosol)
   Genes: APECO1_RS00145

34. 2C-methyl-D-erythritol 2,4 cyclodiphosphate dehydratase (MECDPDH2)
   2-C-methyl-D-erythritol 2,4-cyclodiphosphate + NADH => 1-hydroxy-2-methyl-2-(E)-butenyl 4-diphosphate + H2O + NAD+  (cytosol)
   Genes: APECO1_RS14275

35. Pyridoxine 5'-phosphate synthase (PDX5PS)
   1-deoxy-D-xylulose 5-phosphate + NAD+ + O-Phospho-4-hydroxy-L-threonine => CO2 + 2 H2O + H+ + NADH + Pyridoxine 5'-phosphate + Phosphate  (cytosol)
   Genes: APECO1_RS00300 and APECO1_RS14500

36. Pyridoxine 5'-phosphate oxidase (anaerboic (PDX5PO2)
   NAD+ + Pyridoxine 5'-phosphate => H+ + NADH + Pyridoxal 5'-phosphate  (cytosol)

37. D-alanine transaminase (ALATA_D2)
   D-Alanine + Pyridoxal 5'-phosphate => Pyridoxamine 5'-phosphate + Pyruvate  (cytosol)
   Genes: APECO1_RS14425 or APECO1_RS04235

38. Hypothetical enyme (HYPOE), EC 3.1.3.74
   H2O + Pyridoxamine 5'-phosphate => Phosphate + Pyridoxamine  (cytosol)

39. Pyridoxamine kinase (PYDAMK), EC 2.7.1.35
   ATP + Pyridoxamine => ADP + H+ + Pyridoxamine 5'-phosphate  (cytosol)
   Genes: pdxK

40. Pyridoxamine 5'-phosphate oxidase (PYAM5PO), EC 1.4.3.5
   H2O + O2 + Pyridoxamine 5'-phosphate => Hydrogen peroxide + Ammonium + Pyridoxal 5'-phosphate  (cytosol)
   Genes: APECO1_RS08795

41. Alanine transaminase (ALATA_L2)
   L-Alanine + Pyridoxal 5'-phosphate => Pyridoxamine 5'-phosphate + Pyruvate  (cytosol)
   Genes: APECO1_RS04235 or APECO1_RS14425

42. Pyridoxal 5-phosphate phosphatase (PYDXPP), EC 3.1.3.74
   H2O + Pyridoxal 5'-phosphate => Phosphate + Pyridoxal  (cytosol)
   Genes: APECO1_RS02270 or APECO1_RS21775 or APECO1_RS03705

43. Pyridoxal kinase (PYDXK), EC 2.7.1.35
   ATP + Pyridoxal => ADP + H+ + Pyridoxal 5'-phosphate  (cytosol)
   Genes: APECO1_RS08785 or pdxK

44. Pyridoxine 5'-phosphate oxidase (PDX5POi), EC 1.4.3.5
   O2 + Pyridoxine 5'-phosphate => Hydrogen peroxide + Pyridoxal 5'-phosphate  (cytosol)
   Genes: APECO1_RS08795

45. Pyridoxine 5-phosphate phosphatase (PDXPP), EC 3.1.3.74
   H2O + Pyridoxine 5'-phosphate => Phosphate + Pyridoxine  (cytosol)
   Genes: APECO1_RS03705

46. Pyridoxine kinase (PYDXNK), EC 2.7.1.35
   ATP + Pyridoxine => ADP + H+ + Pyridoxine 5'-phosphate  (cytosol)
   Genes: pdxK

47. Thiazole phosphate synthesis (THZPSN3)
   ATP + Dehydroglycine + 1-deoxy-D-xylulose 5-phosphate + H+ + IscS with bound sulfur + NADPH => 4-Methyl-5-(2-phosphoethyl)-thiazole + AMP + CO2 + 2 H2O + IscS sulfur acceptor protein + NADP+ + Diphosphate  (cytosol)
   Genes: APECO1_RS14350 and APECO1_RS22770 and APECO1_RS22755 and APECO1_RS02150 and thiS

48. Thiamine-phosphate diphosphorylase (TMPPP), EC 2.5.1.3
   2-Methyl-4-amino-5-hydroxymethylpyrimidine diphosphate + 4-Methyl-5-(2-phosphoethyl)-thiazole + H+ => Diphosphate + Thiamin monophosphate  (cytosol)
   Genes: APECO1_RS22775

49. Thiamine-phosphate kinase (TMPK), EC 2.7.4.16
   ATP + Thiamin monophosphate => ADP + Thiamine diphosphate  (cytosol)
   Genes: APECO1_RS02120

50. Thiamin pyrophosphatase (TDP), EC 3.6.1.-, 3.6.1.15
   H2O + Thiamine diphosphate => H+ + Phosphate + Thiamin monophosphate  (cytosol)
   Genes: APECO1_RS05725

51. ThDP adenylyl transferase (ThDPAT), EC 2.7.7
   ADP + H+ + Thiamine diphosphate => Adenosine thiamine triphosphate + Phosphate  (cytosol)

52. ISC Cysteine desulfuration (ICYSDS)
   L-Cysteine + IscS sulfur acceptor protein => L-Alanine + IscS with bound sulfur  (cytosol)
   Genes: APECO1_RS14350

53. 8-amino-7-oxononanoate synthase (AOXSr2), EC 2.3.1.47
   L-Alanine + Pimeloyl-[acyl-carrier protein] => 8-Amino-7-oxononanoate + Acyl carrier protein + CO2  (cytosol)
   Genes: APECO1_RS03755

54. Adenosylmethionine-8-amino-7-oxononanoate transaminase (AMAOTr), EC 2.6.1.62
   8-Amino-7-oxononanoate + S-Adenosyl-L-methionine <=> S-Adenosyl-4-methylthio-2-oxobutanoate + 7,8-Diaminononanoate  (cytosol)
   Genes: APECO1_RS03745

55. Dethiobiotin synthase (DBTS), EC 6.3.3.3
   ATP + CO2 + 7,8-Diaminononanoate => ADP + Dethiobiotin + 3 H+ + Phosphate  (cytosol)
   Genes: APECO1_RS03765

56. Biotin synthase (BTS5)
   [2Fe-2S] iron-sulfur cluster + S-Adenosyl-L-methionine + Dethiobiotin => [2Fe-1S] desulfurated iron-sulfur cluster + Biotin + 5'-Deoxyadenosine + H+ + L-Methionine  (cytosol)
   Genes: APECO1_RS03750

57. ISC [2Fe-2S] regeneration (I2FE2SR)
   [2Fe-1S] desulfurated iron-sulfur cluster + IscS with bound sulfur + IscU scaffold protein => 4 H+ + IscS sulfur acceptor protein + IscU with bound [2Fe-2S] cluster  (cytosol)
   Genes: APECO1_RS14350 and APECO1_RS14345

58. ISC [2Fe-2S] Synthesis II (I2FE2SS2)
   FADH2 + 2 Fe2+ + 2 IscS with bound sulfur + IscU with bound [2Fe-2S] cluster => FAD + 6 H+ + 2 IscS sulfur acceptor protein + IscU with two bound [2Fe-2S] clusters  (cytosol)
   Genes: APECO1_RS21665 and APECO1_RS14350 and APECO1_RS14345

59. ISC [4Fe-4S] Reduction (I4FE4SR)
   FADH2 + 2 H+ + IscU with two bound [2Fe-2S] clusters => FAD + IscU with bound [4Fe-4S] cluster  (cytosol)
   Genes: APECO1_RS14345

60. ISC [4Fe-4S] Transfer (I4FE4ST)
   4 H+ + IscU with bound [4Fe-4S] cluster => [4Fe-4S] iron-sulfur cluster + IscU scaffold protein  (cytosol)
   Genes: APECO1_RS14340 and APECO1_RS14345

61. Iron-sulfur cluster damage (peroxide, spontaneous) (FESD1s)
   2 [4Fe-4S] iron-sulfur cluster + Hydrogen peroxide + 2 H+ => 2 [3Fe-4S] damaged iron-sulfur cluster + 2 Iron (Fe3+) + 2 H2O  (cytosol)
   Genes: none (spontaneous)

62. Iron-sulfur cluster repair (FESR)
   [3Fe-4S] damaged iron-sulfur cluster + Fe2+ => [4Fe-4S] iron-sulfur cluster  (cytosol)
   Genes: APECO1_RS24490

63. Iron-sulfur cluster damage (nitrous oxide, spontaneous) (FESD2s)
   2 [4Fe-4S] iron-sulfur cluster + 2 H+ + 2 Nitric oxide => 2 [3Fe-4S] damaged iron-sulfur cluster + 2 Iron (Fe3+) + H2O + Nitrous oxide  (cytosol)
   Genes: none (spontaneous)

64. Fe(III) reduction (FE3Ri)
   FADH2 + 2 Iron (Fe3+) => FAD + 2 Fe2+ + 2 H+  (cytosol)
   Genes: APECO1_RS21970

65. Ferrochelatase (FCLT), EC 4.99.1.1
   Fe2+ + Protoporphyrin => 2 H+ + Protoheme  (cytosol)
   Genes: APECO1_RS02415

66. ISC [2Fe-2S] Synthesis (I2FE2SS)
   FADH2 + 2 Fe2+ + 2 IscS with bound sulfur + IscU scaffold protein => FAD + 6 H+ + 2 IscS sulfur acceptor protein + IscU with bound [2Fe-2S] cluster  (cytosol)
   Genes: APECO1_RS21665 and APECO1_RS14350 and APECO1_RS14345

67. ISC [2Fe-2S] Transfer (I2FE2ST)
   4 H+ + IscU with bound [2Fe-2S] cluster => [2Fe-2S] iron-sulfur cluster + IscU scaffold protein  (cytosol)
   Genes: APECO1_RS14340 and APECO1_RS14345

68. SUF [2Fe-2S] Synthesis (S2FE2SS)
   ATP + FADH2 + 2 Fe2+ + H2O + SufBCD scaffold complex + 2 SufSE with bound sulfur => ADP + FAD + 7 H+ + Phosphate + SufBCD with bound [2Fe-2S] cluster + 2 SufSE sulfur acceptor complex  (cytosol)
   Genes: APECO1_RS21665 and APECO1_RS09035 and APECO1_RS09030 and APECO1_RS09025 and APECO1_RS09015 and APECO1_RS09020

69. SUF [2Fe-2S] Synthesis II (S2FE2SS2)
   ATP + FADH2 + 2 Fe2+ + H2O + SufBCD with bound [2Fe-2S] cluster + 2 SufSE with bound sulfur => ADP + FAD + 7 H+ + Phosphate + SufBCD with two bound [2Fe-2S] clusters + 2 SufSE sulfur acceptor complex  (cytosol)
   Genes: APECO1_RS21665 and APECO1_RS09035 and APECO1_RS09030 and APECO1_RS09025 and APECO1_RS09015 and APECO1_RS09020

70. SUF [4Fe-4S] Reduction (S4FE4SR)
   FADH2 + 2 H+ + SufBCD with two bound [2Fe-2S] clusters => FAD + SufBCD with bound [4Fe-4S] cluster  (cytosol)
   Genes: APECO1_RS09035 and APECO1_RS09030 and APECO1_RS09025

71. SUF [4Fe-4S] Transfer (S4FE4ST)
   4 H+ + SufBCD with bound [4Fe-4S] cluster => [4Fe-4S] iron-sulfur cluster + SufBCD scaffold complex  (cytosol)
   Genes: APECO1_RS09040 and APECO1_RS09035 and APECO1_RS09030 and APECO1_RS09025

72. Lipoate synthase (LIPOS)
   [4Fe-4S] iron-sulfur cluster + 2 S-Adenosyl-L-methionine + H+ + NAD+ + Octanoate (protein bound) => [2Fe-2S] iron-sulfur cluster + 2 5'-Deoxyadenosine + 2 Fe2+ + Lipoate (protein bound) + 2 L-Methionine + NADH  (cytosol)
   Genes: APECO1_RS03050

73. 5'-deoxyadenosine nuclosidase (5DOAN)
   5'-Deoxyadenosine + H2O => 5'-deoxyribose + Adenine  (cytosol)
   Genes: APECO1_RS00855

74. Sirohydrochlorin ferrochelatase (SHCHF), EC 4.99.1.4
   Fe2+ + Sirohydrochlorin => 3 H+ + Siroheme  (cytosol)
   Genes: APECO1_RS19325

75. SUF [2Fe-2S] regeneration (S2FE2SR)
   [2Fe-1S] desulfurated iron-sulfur cluster + ATP + H2O + SufBCD scaffold complex + SufSE with bound sulfur => ADP + 5 H+ + Phosphate + SufBCD with bound [2Fe-2S] cluster + SufSE sulfur acceptor complex  (cytosol)
   Genes: APECO1_RS09035 and APECO1_RS09030 and APECO1_RS09025 and APECO1_RS09015 and APECO1_RS09020

76. SUF [2Fe-2S] Transfer (S2FE2ST)
   4 H+ + SufBCD with bound [2Fe-2S] cluster => [2Fe-2S] iron-sulfur cluster + SufBCD scaffold complex  (cytosol)
   Genes: APECO1_RS09040 and APECO1_RS09035 and APECO1_RS09030 and APECO1_RS09025

77. SUF Cysteine desulfuration (SCYSDS)
   L-Cysteine + SufSE sulfur acceptor complex => L-Alanine + SufSE with bound sulfur  (cytosol)
   Genes: APECO1_RS09015 and APECO1_RS09020

78. MoaD sulfuration (nadh, assumed) (MOADSUx)
   IscS with bound sulfur + MoaD Protein with bound AMP + NADH => AMP + IscS sulfur acceptor protein + MoaD Protein with thiocarboxylate + NAD+  (cytosol)
   Genes: APECO1_RS14350 and moaD

79. Molybdopterin synthase (MPTS)
   Cyclic pyranopterin monophosphate + Copper + 2 MoaD Protein with thiocarboxylate => 5 H+ + 2 MoaD Protein with carboxylate + Molybdopterin  (cytosol)
   Genes: moaD and moaE

80. Molybdopterin synthase sulfurylase (MPTSS)
   ATP + H+ + MoaD Protein with carboxylate => MoaD Protein with bound AMP + Diphosphate  (cytosol)
   Genes: APECO1_RS04010

81. Molybdopterin adenylyltransferase (MPTAT), EC 2.7.7.75
   ATP + H+ + Molybdopterin => Adenylated molybdopterin + Diphosphate  (cytosol)
   Genes: APECO1_RS00050

82. Tungsten bispterin cofactor synthase (BWCOS)
   Adenylated molybdopterin + Tungsten binding cofactor => AMP + Tungsten bispterin cofactor + Copper  (cytosol)
   Genes: APECO1_RS04015

83. Tungsten bispterin guanine dinucleotide synthase (single GDP) (BWCOGDS1)
   Tungsten bispterin cofactor + GTP + H+ => Tungsten bispterin cofactor mono-guanine dinucleotide + Diphosphate  (cytosol)
   Genes: mobA or (mobA and APECO1_RS22035)

84. Tungsten bispterin guanine dinucleotide synthase (BWCOGDS2)
   Tungsten bispterin cofactor mono-guanine dinucleotide + GTP + H+ => Tungsten bispterin cofactor guanine dinucleotide + Diphosphate  (cytosol)
   Genes: mobA or (mobA and APECO1_RS22035)

85. Bis-molybdenum cofactor synthase (BMOCOS)
   Molybdenum cofactor + Adenylated molybdopterin => AMP + Bis-molybdenum cofactor + Copper  (cytosol)
   Genes: APECO1_RS04015

86. Bis-molybdopterin guanine dinucleotide synthase (single GDP) (BMOGDS1)
   Bis-molybdenum cofactor + GTP + H+ => Bis-molybdopterin mono-guanine dinucleotide + Diphosphate  (cytosol)
   Genes: mobA or (mobA and APECO1_RS22035)

87. Bis-molybdopterin guanine dinucleotide synthase (BMOGDS2)
   Bis-molybdopterin mono-guanine dinucleotide + GTP + H+ => Bis-molybdopterin guanine dinucleotide + Diphosphate  (cytosol)
   Genes: mobA or (mobA and APECO1_RS22035)

88. Molybdenum cofactor synthase (MOCOS)
   2 H+ + Molybdate + Adenylated molybdopterin => AMP + Copper + H2O + Molybdenum cofactor  (cytosol)
   Genes: APECO1_RS04015

89. Molybdopterin guanine dinucleotide synthase (MOGDS)
   GTP + H+ + Molybdenum cofactor => Molybdopterin guanine dinucleotide + Diphosphate  (cytosol)
   Genes: mobA or (mobA and APECO1_RS22035)

90. Molybdopterin cytidine dinucleotide synthase (MOCDS)
   CTP + H+ + Molybdenum cofactor => Molybdopterin cytosine dinucleotide + Diphosphate  (cytosol)
   Genes: APECO1_RS16340

91. Tungsten pterin cofactor synthase (WCOS)
   2 H+ + Adenylated molybdopterin + Tungstate => AMP + Copper + H2O + Tungsten binding cofactor  (cytosol)
   Genes: APECO1_RS04015

92. Thiazole phosphate synthesis (THZPSN)
   ATP + L-Cysteine + 1-deoxy-D-xylulose 5-phosphate + L-Tyrosine => 4-Hydroxy-benzyl alcohol + 4-Methyl-5-(2-phosphoethyl)-thiazole + L-Alanine + AMP + CO2 + H2O + H+ + Diphosphate  (cytosol)
   Genes: APECO1_RS14350 and APECO1_RS22770 and (APECO1_RS22755 and APECO1_RS22760) and APECO1_RS02150 and thiS

93. Gamma-glutamylcysteine synthetase (GLUCYS), EC 6.3.2.2
   ATP + L-Cysteine + L-Glutamate => ADP + Gamma-L-Glutamyl-L-cysteine + H+ + Phosphate  (cytosol)
   Genes: APECO1_RS15305

94. Glutathione synthetase (GTHS), EC 6.3.2.3
   ATP + Gamma-L-Glutamyl-L-cysteine + Glycine => ADP + Reduced glutathione + H+ + Phosphate  (cytosol)
   Genes: APECO1_RS16700

95. Formaldehyde glutathione ligase (spontaneous) (FALGTHLs), EC 4.4.1.22
   Formaldehyde + Reduced glutathione <=> Hydroxymethylglutathione  (cytosol)
   Genes: none (spontaneous)

96. Formaldehyde dehydrogenase (FALDH2), EC 1.1.1.284
   Hydroxymethylglutathione + NAD+ <=> S-Formylglutathione + H+ + NADH  (cytosol)
   Genes: APECO1_RS01845

97. S-Formylglutathione hydralase (SFGTHi), EC 3.1.2.12
   S-Formylglutathione + H2O => Formate + Reduced glutathione + H+  (cytosol)
   Genes: APECO1_RS12050 or APECO1_RS01840

98. Glutathione oxidoreductase (GTHOr), EC 1.8.1.7
   Oxidized glutathione + H+ + NADPH <=> 2 Reduced glutathione + NADP+  (cytosol)
   Genes: APECO1_RS20035

99. Glutamyl-tRNA synthetase (GLUTRS), EC 6.1.1.17, 6.1.1.24
   ATP + L-Glutamate + TRNA (Glu) => AMP + L-Glutamyl-tRNA(Glu) + Diphosphate  (cytosol)
   Genes: APECO1_RS13515

100. Glutamyl-tRNA reductase (GLUTRR), EC 1.2.1.70
   L-Glutamyl-tRNA(Glu) + H+ + NADPH => L-Glutamate 1-semialdehyde + NADP+ + TRNA (Glu)  (cytosol)
   Genes: APECO1_RS06410

101. Glutamate-1-semialdehyde aminotransferase (G1SAT), EC 5.4.3.8
   L-Glutamate 1-semialdehyde <=> 5-Amino-4-oxopentanoate  (cytosol)
   Genes: APECO1_RS00830

102. Porphobilinogen synthase (PPBNGS), EC 4.2.1.24
   2 5-Amino-4-oxopentanoate => 2 H2O + H+ + Porphobilinogen  (cytosol)
   Genes: APECO1_RS01895

103. Hydroxymethylbilane synthase (HMBS), EC 2.5.1.61, 4.3.1.8
   H2O + 4 Porphobilinogen => Hydroxymethylbilane + 4 Ammonium  (cytosol)
   Genes: APECO1_RS21655

104. Uroporphyrinogen-III synthase (UPP3S), EC 4.2.1.75
   Hydroxymethylbilane => H2O + Uroporphyrinogen III  (cytosol)
   Genes: APECO1_RS21650

105. Uroporphyrinogen decarboxylase (uroporphyrinogen III) (UPPDC1), EC 4.1.1.37
   4 H+ + Uroporphyrinogen III => 4 CO2 + Coproporphyrinogen III  (cytosol)
   Genes: APECO1_RS22795

106. Coproporphyrinogen oxidase (O2 required) (CPPPGO), EC 1.3.3.3
   Coproporphyrinogen III + 2 H+ + O2 => 2 CO2 + 2 H2O + Protoporphyrinogen IX  (cytosol)
   Genes: APECO1_RS13690

107. Protoporphyrinogen oxidase (anaerobic) (PPPGO3), EC 1.3.3.4
   3 Fumarate + Protoporphyrinogen IX => Protoporphyrin + 3 Succinate  (cytosol)
   Genes: hemG

108. Protoporphyrinogen oxidase (aerobic) (PPPGO), EC 1.3.3.4
   1.5 O2 + Protoporphyrinogen IX => 3 H2O + Protoporphyrin  (cytosol)
   Genes: hemG